Organism: Staphylococcus aureus (strain JH9)

Sub-pathway: CTP from cytidine
Step 1 of 3: Uridine kinase, gene udk (SaurJH9_1668), UniProt A5ITD6, EC 2.7.1.48
  uridine + ATP = UMP + ADP + H(+) [RHEA:16825]
  cytidine + ATP = CMP + ADP + H(+) [RHEA:24674]
  Location: Cytoplasm
  Evidence for the pathway: by sequence model

Pathway: CTP biosynthesis via salvage pathway (pyrimidine metabolism) in Staphylococcus aureus (strain JH9).
